# nocardicin C N-oxygenase
KEGG ortholog K19106
Symbol: nocL
EC: 1.14.15.43

Reactions catalysed:
  Nocardicin C + 4 Reduced ferredoxin + 4 H+ + 2 Oxygen <=> Nocardicin A + 4 Oxidized ferredoxin + 3 H2O (R10882)

Pathways:
  Monobactam biosynthesis (map00261)
  Metabolic pathways (map01100)
  Biosynthesis of secondary metabolites (map01110)

Modules:
  Nocardicin A biosynthesis, L-pHPG + arginine + serine => nocardicin A (M00736)

Functional classification:
  KEGG Orthology (KO) > Brite Hierarchies > Protein families: metabolism > Polyketide biosynthesis proteins
  Enzymes > 1. Oxidoreductases > 1.14  Acting on paired donors, with incorporation or reduction of molecular oxygen > 1.14.15  With reduced iron-sulfur protein as one donor, and incorporation of one atom of oxygen into the other donor > 1.14.15.43  nocardicin C N-oxygenase
  Polyketide biosynthesis proteins > Nonribosomal peptide tailoring proteins > Oxygenase

Cross-references:
  COG: COG2124

References:
  Kelly WL and Townsend CA. Mutational analysis of nocK and nocL in the nocardicin a producer Nocardia uniformis. J Bacteriol 187:739-46 (2005) doi:10.1128/JB.187.2.739-746.2005
  Gunsior M et al. The biosynthetic gene cluster for a monocyclic beta-lactam antibiotic, nocardicin A. Chem Biol 11:927-38 (2004) doi:10.1016/j.chembiol.2004.04.012
